SELP (Homo sapiens): relations recorded in Comparative Toxicogenomics Database
Gene-to-gene relations here were derived automatically, often by joining two papers through a shared chemical. They need not mean that one gene acts on the other.

SELP has its expression controlled by ALOX5 [PMID 11116075]; CYP2C19 [PMID 18394438]; F2; ITGA2B [PMID 11116075]; P2RY12 [PMID 18404433]; PTAFR [PMID 11116075]; TGFBI.
SELP is affected by ADP [PMID 23249183]; Arsenic Trioxide [PMID 11775254, 16206674]; CGP 52608 [PMID 28238834]; Calcimycin [PMID 24466103]; Glucose [PMID 18413191, 28264687]; N-formyl-L-methionyl-L-leucyl-L-phenylalanine [PMID 11116075]; Platelet Activating Factor [PMID 11116075]; Resveratrol [PMID 16051184, 18291361, 26482867]; Rosiglitazone [PMID 17394460, 18093596]; U-73122 [PMID 18291361]; acetaldehyde [PMID 19036374]; acetylsalicylic acid [PMID 15140583, 15381054, 16756193, 17543677, 18413191]; aflatoxin B1 [PMID 27153756]; all-trans-retinoic acid [PMID 11775254, 16206674, 33167477]; amlodipine [PMID 15513305]; anandamide [PMID 27151562]; arachidonic acid [PMID 18413191, 23249183]; benzo[a]pyrene [PMID 27901495]; bivalirudin [PMID 16845256]; cangrelor [PMID 18404433]; carbon monoxide [PMID 18629312]; chloramine T [PMID 11441983]; cimetidine [PMID 17189874]; cocaine [PMID 7689042, 10814631]; curcumin [PMID 29244817].
SELP is affected by heparin [PMID 9740346, 10544909]; isovitexin 8-C-beta-glucoside [PMID 26084452]; leukotriene C4 [PMID 9152370]; leukotriene D4 [PMID 9152370]; luteolin 7-O-neohesperidoside [PMID 26084452]; nebivolol [PMID 17310107]; nickel atom [PMID 14575637, 25583101]; nitrogen dioxide [PMID 18629312]; parthenolide [PMID 16921510]; perfluorooctane-1-sulfonic acid [PMID 22269386]; poly(styrene) [PMID 21123846]; pravastatin [PMID 11189483]; quercetin [PMID 14628445, 23249183]; sertraline [PMID 12912814, 15932816]; titanium dioxide [PMID 22352400, 29244817]; trichostatin A [PMID 14575637]; valproic acid [PMID 29154799]; zileuton [PMID 11116075].
SELP is in a complex with RORA.